Organism: Heterostelium pallidum (strain ATCC 26659 / Pp 5 / PN500) (Cellular slime mold) (Polysphondylium pallidum)

Sub-pathway: L-methionine from S-methyl-5-thio-alpha-D-ribose 1-phosphate
Step 5 of 6: Acireductone dioxygenase, gene ADI1, UniProt D3BH90, EC 1.13.11.54, 1.13.11.53
  1,2-dihydroxy-5-(methylsulfanyl)pent-1-en-3-one + O2 = 4-methylsulfanyl-2-oxobutanoate + formate + 2 H(+) [RHEA:24504]
  1,2-dihydroxy-5-(methylsulfanyl)pent-1-en-3-one + O2 = 3-(methylsulfanyl)propanoate + CO + formate + 2 H(+) [RHEA:14161]
  Cofactors: Fe(2+), Ni(2+)
  Location: Cytoplasm. Nucleus
  Function: Catalyzes 2 different reactions between oxygen and the acireductone 1,2-dihydroxy-3-keto-5-methylthiopentene (DHK-MTPene) depending upon the metal bound in the active site. Fe-containing acireductone dioxygenase (Fe-ARD) produces formate and 2-keto-4-methylthiobutyrate (KMTB), the alpha-ketoacid precursor of methionine in the methionine recycle pathway. Ni-containing acireductone dioxygenase (Ni-ARD) produces methylthiopropionate, carbon monoxide and formate, and does not lie on the methionine recycle pathway.
  Evidence for the pathway: by sequence model

Pathway: L-methionine biosynthesis via salvage pathway (amino-acid biosynthesis) in Heterostelium pallidum (strain ATCC 26659 / Pp 5 / PN500) (Cellular slime mold) (Polysphondylium pallidum).
